MNXR157932: Lumped glycosyltransferase reactions group O:28ac: acetylquinovosaminyltransferase, ribofuranosyltransferase, galactosyltransferase

Reaction: DTDP-3-acetamido-alpha-D-fucose (MNXM1092931) + N-acetyl-alpha-D-galactosaminyl-diphospho-ditrans,octacis-undecaprenol (MNXM1094356) + UDP-alpha-D-galactose (MNXM1104754) + dTDP-alpha-D-glucose (MNXM1105949) + dTDP-beta-L-rhamnose (MNXM1106112) = Cytoplasmic O antigen group O:28ac repeat unit on undecaprenyl diphosphate carrier (MNXM1094397) + UDP (MNXM1102128) + 3 dTDP (MNXM152)
Not balanced or not checked.
Compounds:
- DTDP-3-acetamido-alpha-D-fucose (MNXM1092931; biggM:dtdpquip3nac)
- N-acetyl-alpha-D-galactosaminyl-diphospho-ditrans,octacis-undecaprenol (MNXM1094356; biggM:udcdpgalnac)
- UDP-alpha-D-galactose (MNXM1104754; chebi:66914), C15H22N2O17P2, charge -2, SMILES O=C1C=CN([C@@H]2O[C@H](COP(=O)([O-])OP(=O)([O-])O[C@H]3O[C@H](CO)[C@H](O)[C@H](O)[C@H]3O)[C@@H](O)[C@H]2O)C(=O)N1
- dTDP-alpha-D-glucose (MNXM1105949; chebi:57477), C16H24N2O16P2, charge -2, SMILES CC1=CN([C@H]2C[C@H](O)[C@@H](COP(=O)([O-])OP(=O)([O-])O[C@H]3O[C@H](CO)[C@@H](O)[C@H](O)[C@H]3O)O2)C(=O)NC1=O
- dTDP-beta-L-rhamnose (MNXM1106112; chebi:57510), C16H24N2O15P2, charge -2, SMILES CC1=CN([C@H]2C[C@H](O)[C@@H](COP(=O)([O-])OP(=O)([O-])O[C@H]3O[C@@H](C)[C@H](O)[C@@H](O)[C@H]3O)O2)C(=O)NC1=O
- Cytoplasmic O antigen group O:28ac repeat unit on undecaprenyl diphosphate carrier (MNXM1094397; biggM:udcpdpgalnac_b1_4_glc_b1_3_gal3_a1_4_rmn_a1_3_qui3nac)
- UDP (MNXM1102128; chebi:58223), C9H11N2O12P2, charge -3, SMILES O=C1C=CN([C@@H]2O[C@H](COP(=O)([O-])OP(=O)([O-])[O-])[C@@H](O)[C@H]2O)C(=O)N1
- dTDP (MNXM152; chebi:58369), C10H13N2O11P2, charge -3, SMILES CC1=CN([C@H]2C[C@H](O)[C@@H](COP(=O)([O-])OP(=O)([O-])[O-])O2)C(=O)NC1=O

The same reaction in each source database:
- BiGG GTLOA28ac (Lumped glycosyltransferase reactions group O:28ac: acetylquinovosaminyltransferase, ribofuranosyltransferase, galactosyltransferase): 3 DTDP C10H13N2O11P2 + UDP C9H11N2O12P2 + Cytoplasmic O antigen group O:28ac repeat unit on undecaprenyl diphosphate carrier = DTDPglucose + DTDP-L-rhamnose + UDPgalactose + DTDP-3-acetamido-alpha-D-fucose + N-acetyl-alpha-D-galactosaminyl-diphospho-ditrans,octacis-undecaprenol
